Relations of Homo sapiens PRPF38A in Comparative Toxicogenomics Database, through Pathway Commons

PRPF38A is affected by 2,2',4,4'-Tetrabromodiphenyl ether [PMID 31675489]; 2,4,6-tribromophenol [PMID 31675489]; 2,4-dibromophenyl 2,4,6-tribromophenyl ether [PMID 31675489]; 3,3',5,5'-tetrabromobisphenol A [PMID 31675489]; FR900359 [PMID 37730182]; N(alpha)-methyl-L-tryptophan [PMID 31054353]; Zinc deficiency [PMID 18593933]; bisphenol A [PMID 20170705, 21786754, 31675489]; calcitriol [PMID 21592394]; cyclosporin A [PMID 25562108]; cylindrospermopsin [PMID 24921660, 30905859]; decabromodiphenyl ether [PMID 31675489]; formaldehyde [PMID 23649840]; polycyclic arene [PMID 22579512]; ribonucleotide; testosterone [PMID 21592394]; valproic acid [PMID 25979313].